Automatic matches of the figure's words to Homo sapiens gene names (unchecked): BAK1

Caption: A current model showing that BES1 family members (or BES1 transcription factors, BES1 TFs) are essential downstream regulatory components in the TPD1-EMS1/SERKs pathway. In previous studies it was thought that BES1 family members play fundamental roles in regulating BR signaling pathway. A previous report proposed that EMS1 regulates tapetum development through interaction and activation of a group of beta carbonic anhydrases (β-CAs). In this study we suggest that BES1 family members can be activated by EMS1-mediated signaling to regulate tapetum formation. Our ChIP analyses suggest that BES1 and BZR1 can directly bind to the promoter regions of a number of tapetum developmental genes, such as SPL, DYT1, and TDF1. In addition, phenotypic similarity between the sextuple mutant and spl implies that BES1 family members may control SPL expression in earlier anther development. The detailed mechanism remains to be elucidated
Paper: BES1 is activated by EMS1-TPD1-SERK1/2-mediated signaling to control tapetum development in Arabidopsis thaliana. Weiyue Chen, et al. Nat Commun. 2019;10:4164. PMC6744560, F8
Pathway figure: A current model showing that BES1 family members (or BES1 transcription factors, BES1 TFs) are essential downstream regulatory components in the TPD1-EMS1/SERKs pathway
